Schematic summary illustrating the main concept of the present work demonstrating that Pik3c3 plays a pivotal role in mediating nephron deficit-induced compensatory nephron hypertrophy (CNH)
The expression level of class III phosphatidylinositol-3 kinase controls the degree of compensatory nephron hypertrophy. Ting Liu, et al. Am J Physiol Renal Physiol. 2020 Mar 1;318(3):F628-F638. PMC7099500, F7

A schematic summary illustrating the main concept of the present work demonstrating that Pik3c3 plays a pivotal role in mediating nephron deficit-induced compensatory nephron hypertrophy (CNH). Specifically, using a mouse model of uninephrectomy (UNX) to induce a 50% nephron reduction, the present study provides the first definitive evidence showing that Pikc3c plays an indispensable role in regulating the degree of CNH by generating Pik3c3 hypomorphic mouse model. Our hypertrophy data indicate that the degree of UNX-induced CNH is tightly regulated by the expression level of Pik3c3. Together with our previous demonstration that phosphorylated ribosomal protein S6 (rpS6) is a downstream effector of the mammalian target of rapamycin complex 1 (mTORC1)-S6 kinase 1 (S6K1) signaling pathway mediating CNH (), our signaling data examining the level of rpS6 phosphorylation in the present study indicate that Pik3c3 functions upstream of the mTORC1-S6K1-rpS6 pathway mediating increased protein synthesis to drive the development of CNH.

Candidate Homo sapiens genes, from OCR of the figure and alias matching: PIK3C3, RPS6KB1, RPS6
